Auxin-regulated TFRN attenuates ABA transport, conjugation and signaling
Computational Reconstruction of the Transcription Factor Regulatory Network Induced by Auxin in Arabidopsis thaliana L. Nadya A. Omelyanchuk, et al. Plants (Basel). 2024 Jul;13(14). PMC11280061, F7

Auxin-regulated TFRN attenuates ABA transport, conjugation and signaling. Green and pink filled boxes signify dDEGs, which encode activators and repressors of ABA signaling, respectively. Black and orange arrows/bar-headed lines on the left scheme depict ABA signaling pathway and its transcriptional regulation, respectively. TFRN is represented by its interconnected US–DA part supplemented with the free-standing DA LCL1, which is a regulator of a dDEG encoding ABA transporter. The numbers in blue boxes denote ordinal numbers of the steps in the ABA signaling. Next to a TF within the TFRN, these numbers indicate that the TF regulates the corresponding step. US, upregulated suppressor; DA, downregulated activator. Abbreviations for the ABA transport, conjugation and signaling genes: ATP-BINDING CASETTE G25/30 (ABCG25/30), β-GLUCOSIDASE HOMOLOG 1 (BGL1), PYRABACTIN RESISTANCE1/PYR1 LIKE/REGULATORY COMPONENTS OF ABA RECEPTORS (PYR/PYL/RCARs), C2-DOMAIN ABA-RELATED (CAR), PROTEIN PHOSPHATASES TYPE 2C (PP2CA), ABA INSENSITIVE1/2/3/5 (ABI1/2/3/5), HYPERSENSITIVE TO ABA1/2 (HAB1/2), HOMEOBOX 7 (HB7), CALCINEURIN B-LIKE PROTEIN-INTERACTING PROTEIN KINASE15 (CIPK15), FERONIA (FER), THE YEAST MPO1 HOMOLOG IN PLANTS (MHP1), GLUTATHIONE PEROXIDASE 3 (GPX3), SNF1-RELATED PROTEIN KINASE 1 (SnRK1), ABSCISIC ACID RESPONSIVE ELEMENT-BINDING FACTOR1/3/4 (ABF1/3/4), CALCIUM-DEPENDENT PROTEIN KINASE 30/32 (CPK30/32), CALCINEURIN B-LIKE PROTEIN 9 (CBL9), ALTERED SEED GERMINATION 2 (ASG2), ABI FIVE BINDING PROTEIN 1/3 (AFP1/3), DWD HYPERSENSITIVE TO ABA2 (DWA2), KEEP ON GOING (KEG), ENHANCED DISEASE RESISTANCE 1 (EDR1), PLANT U-BOX/ARM-REPEAT (ATPUB-ARM) E3 LIGASE 9 (PUB9), GLYCINE-RICH DOMAIN PROTEIN 1 (GRDP1), ELONGATED HYPOCOTYL 5 (HY5), NUCLEAR FACTOR Y3/4/9 (NF-YC3/4/9)

Possible Homo sapiens genes, matched automatically to the figure's text: ABI1, GPX3, FER, ABI3, CAMTA1
